PLA2G2A (Homo sapiens): relations recorded in HumanCyc
These relations were computed from reaction records, so a cited paper may support only one of the underlying steps.

PLA2G2A catalyses a step that follows the step catalysed by CEPT1 [PMID 1904318, 2925608, 2925633, 8083230, 9272153, 9417066 and 19 more]; CHPT1 [PMID 9272153, 9417066]; LPCAT1 [PMID 1904318, 2925608, 8083230, 9212163, 9417066, 9461603 and 28 more]; LPCAT2 [PMID 1904318, 2925608, 8083230, 9417066, 9705332, 10085124 and 18 more]; LPCAT3 [PMID 1904318, 2925608, 2925633, 8083230, 9417066, 9705332 and 23 more]; LPCAT4 [PMID 1904318, 2925608, 2925633, 8083230, 9212163, 9417066 and 33 more].
PLA2G2A catalyses a step that precedes the step catalysed by CLC [PMID 9272153, 9417066, 9430701]; LGALS13 [PMID 9272153, 9417066, 9430701]; LPCAT1 [PMID 1904318, 2925608, 8083230, 9212163, 9417066, 9461603 and 28 more]; LPCAT2 [PMID 1904318, 2925608, 8083230, 9417066, 9705332, 10085124 and 18 more]; LPCAT3 [PMID 1904318, 2925608, 2925633, 8083230, 9417066, 9705332 and 23 more]; LPCAT4 [PMID 1904318, 2925608, 2925633, 8083230, 9212163, 9417066 and 33 more]; LYPLA1; LYPLA2; PLA2G15; PNPLA6.